Target: USP14
Organism: Homo sapiens
Identifier: P54578
Protein name: Ubiquitin carboxyl-terminal hydrolase 14

Regulation collected from pathway and interaction resources:
1. AKT1 (RAC-alpha serine/threonine-protein kinase) activates USP14 [PhosphoSite, SIGNOR, iPTMnet; PMID 26523394]
2. CDK1 (Cyclin-dependent kinase 1) acts on USP14 [HPRD, PhosphoSite, iPTMnet; PMID 26523394]
3. MYC (Myc proto-oncogene protein) activates USP14 [SPIKE; PMID 17093053]
4. hsa-miR-4782-3p targets the mRNA of USP14 [miRTarBase; PMID 24556800, 26782643]
5. Phosphorylation at Thr235 by CDK1 [HPRD, PhosphoSite]
6. Phosphorylation at Ser432 by AKT1 [PhosphoSite, SIGNOR; PMID 26523394]
7. Binding partners, no direction known: UBB [HINT, InnateDB; PMID 27428775, 35477760, 24816145]

Intercellular roles and location: intracellular, plasma membrane, receptor